MetR regulon
Marinomonas sp. MWYL1, RegPrecise 3

Biological process: Methionine biosynthesis
Effector: Homocysteine
Regulator family: LysR
Regulator locus tag: Mmwyl1_3390
Regulog: MetR - Oceanospirillales/Alteromonadales
Regulator type: Transcription factor
Regulation mode: repressor (activator)
Size: 5 genes in 2 operons
Method: comparative genomics reconstruction; positions are relative to the first gene's start codon

Regulated operons:
Operon glyA-gcvH-gcvP
  Site: ATGATCTTTTTTCAT at -95 (score 4.8)
  glyA (Mmwyl1_2283): Serine hydroxymethyltransferase (EC 2.1.2.1)
  gcvH (Mmwyl1_2284): Glycine cleavage system H protein
  gcvP (Mmwyl1_2285): Glycine dehydrogenase [decarboxylating] (glycine cleavage system P protein) (EC 1.4.4.2)
Operon PF08908-metE2
  Sites: ATGAATAATATTCAT at -169 (score 5.4); TTAAAATAAATTCAT at -149 (score 4)
  PF08908 (Mmwyl1_0387): Protein of unknown function DUF1852
  metE2 (Mmwyl1_0388): Methionine synthase II, vitamin-B12 independent (EC 2.1.1.14)
